Organism: Prochlorococcus marinus (strain MIT 9215)

Sub-pathway: N-acetyl-alpha-D-glucosamine 1-phosphate from alpha-D-glucosamine 6-phosphate (route II)
Step 2 of 2: Bifunctional protein GlmU, gene glmU (P9215_06931), UniProt A8G3X7, EC 2.7.7.23, 2.3.1.157
  alpha-D-glucosamine 1-phosphate + acetyl-CoA = N-acetyl-alpha-D-glucosamine 1-phosphate + CoA + H(+) [RHEA:13725]
  N-acetyl-alpha-D-glucosamine 1-phosphate + UTP + H(+) = UDP-N-acetyl-alpha-D-glucosamine + diphosphate [RHEA:13509]
  Cofactors: Mg(2+)
  Location: Cytoplasm
  Evidence for the pathway: by sequence model

Sub-pathway: UDP-N-acetyl-alpha-D-glucosamine from N-acetyl-alpha-D-glucosamine 1-phosphate
Step 1 of 1: Bifunctional protein GlmU, gene glmU (P9215_06931), UniProt A8G3X7, EC 2.7.7.23, 2.3.1.157
  alpha-D-glucosamine 1-phosphate + acetyl-CoA = N-acetyl-alpha-D-glucosamine 1-phosphate + CoA + H(+) [RHEA:13725]
  N-acetyl-alpha-D-glucosamine 1-phosphate + UTP + H(+) = UDP-N-acetyl-alpha-D-glucosamine + diphosphate [RHEA:13509]
  Cofactors: Mg(2+)
  Location: Cytoplasm
  Evidence for the pathway: by sequence model

Pathway: UDP-N-acetyl-alpha-D-glucosamine biosynthesis (nucleotide-sugar biosynthesis) in Prochlorococcus marinus (strain MIT 9215).
